Reaction: a 5'-hydroxy-guanosine-3'-[pre-mRNA] (MNXM743769) + a [pre-mRNA]-3'-adenosine-3'-phosphate (MNXM744004) = a [pre-mRNA] containing guanosine-adenosine pair (MNXM744005) + H2O (WATER)
Not balanced or not checked.

The same reaction in each source database:
- MetaCyc: a [28S-rRNA] containing guanosine-adenosine pair + H2O => a [28S-rRNA]-3'-adenosine-3'-phosphate + a 5'-hydroxy-guanosine-3'-[28S-rRNA] + H+
- MetaCyc: a [pre-mRNA] containing guanosine-adenosine pair + H2O => a [pre-mRNA]-3'-adenosine-3'-phosphate + a 5'-hydroxy-guanosine-3'-[pre-mRNA] + H+

Names: ribotoxin; bacteriophage T4 restriction endoribonuclease RegB
EC numbers: 4.6.1.23 (ribotoxin); 4.6.1.25 (bacteriophage T4 restriction endoribonuclease RegB)
Source identifiers: MetaCyc 3.1.27.10-RXN, MetaCyc RXN-20036
MetaNetX MNXR151096
